MNXR170367: reaction in the MetaNetX namespace

Reaction: a 5'-end (N(7)-methyl 5'-triphosphoguanosine)-(purine-ribonucleoside) in mRNA + L-histidyl-[protein] = a 5'-end diphospho-(purine-ribonucleoside) in mRNA + N(tele)-(N(7)-methylguanosine 5'-phospho)-L-histidyl-[protein]
Not balanced or not checked.

The same reaction in each source database:
- Rhea 54800: N(tele)-(N(7)-methylguanosine 5'-phospho)-L-histidyl-[protein] + a 5'-end diphospho-(purine-ribonucleoside) in mRNA + H(+) = a 5'-end (N(7)-methyl 5'-triphosphoguanosine)-(purine-ribonucleoside) in mRNA + L-histidyl-[protein]
